tryptophan--tRNA ligase
Rhea reaction RHEA:24080

Enzyme classification: EC 6.1.1.2, tryptophan--tRNA ligase
Equation: tRNA(Trp) + L-tryptophan + ATP = L-tryptophyl-tRNA(Trp) + AMP + diphosphate + H(+)
Left side:
- tRNA(Trp): GENERIC:9671; reactive part AMP 3'-end residue (CHEBI:78442)
- L-tryptophan [L-tryptophan zwitterion]: CHEBI:57912; formula C11H12N2O2, charge 0; SMILES [NH3+][C@@H](Cc1c[nH]c2ccccc12)C(=O)[O-]
- ATP [ATP(4−)]: CHEBI:30616; formula C10H12N5O13P3, charge -4; SMILES Nc1ncnc2c1ncn2[C@@H]1O[C@H](COP(=O)([O-])OP(=O)([O-])OP(=O)([O-])[O-])[C@@H](O)[C@H]1O
Right side:
- L-tryptophyl-tRNA(Trp): GENERIC:9705; reactive part 3'-(L-tryptophyl)adenylyl group (CHEBI:78535)
- AMP [adenosine 5'-monophosphate(2−)]: CHEBI:456215; formula C10H12N5O7P, charge -2; SMILES Nc1ncnc2c1ncn2[C@@H]1O[C@H](COP(=O)([O-])[O-])[C@@H](O)[C@H]1O
- diphosphate [diphosphate(3−)]: CHEBI:33019; formula HO7P2, charge -3; SMILES O=P([O-])([O-])OP(=O)([O-])O
- H(+) [hydron]: CHEBI:15378; formula H, charge 1; SMILES [H+]
Reaction SMILES (left to right): *P(=O)([O-])OC[C@H]1O[C@@H](N2C=NC3=C(N)N=CN=C32)[C@H](O)[C@@H]1O.[NH3+][C@@H](CC1=CNC2=C1C=CC=C2)C(=O)[O-].NC1=NC=NC2=C1N=CN2[C@@H]1O[C@H](COP(=O)([O-])OP(=O)([O-])OP(=O)([O-])[O-])[C@@H](O)[C@H]1O>>*P(=O)([O-])OC[C@H]1O[C@@H](N2C=NC3=C2N=CN=C3N)[C@H](O)[C@@H]1OC(=O)[C@@H](N)CC1=CNC2=C1C=CC=C2.NC1=NC=NC2=C1N=CN2[C@@H]1O[C@H](COP(=O)([O-])[O-])[C@@H](O)[C@H]1O.O=P([O-])([O-])OP(=O)([O-])O.[H+]
Status: approved, chemically balanced.
Gene Ontology function: GO:0004830 tryptophan-tRNA ligase activity
Cross-references: EcoCyc TRYPTOPHAN--TRNA-LIGASE-RXN; MetaCyc TRYPTOPHAN--TRNA-LIGASE-RXN; KEGG R03664

Enzymes curated in Swiss-Prot (171 proteins, 160 organisms):
- Escherichia coli (strain K12): trpS, Tryptophan--tRNA ligase (P00954; experimental; PMID:10918062)
- Geobacillus stearothermophilus (Bacillus stearothermophilus): trpS, Tryptophan--tRNA ligase (P00953; experimental; PMID:26555258)
- Homo sapiens (Human): WARS1, Tryptophan--tRNA ligase, cytoplasmic (P23381; physiological direction left-to-right; experimental; PMID:1761529, PMID:28369220); WARS2, Tryptophan--tRNA ligase, mitochondrial (Q9UGM6; experimental; PMID:10828066)
- Saccharomyces cerevisiae (strain ATCC 204508 / S288c) (Baker's yeast): MSW1, Tryptophan--tRNA ligase, mitochondrial (P04803; physiological direction left-to-right; curator inference; PMID:2999114); WRS1, Tryptophan--tRNA ligase, cytoplasmic (Q12109; physiological direction left-to-right; experimental; PMID:9046085)
- Aeropyrum pernix (strain ATCC 700893 / DSM 11879 / JCM 9820 / NBRC 100138 / K1): trpS, Tryptophan--tRNA ligase (Q9Y924; by sequence model)
- Agrobacterium fabrum (strain C58 / ATCC 33970) (Agrobacterium tumefaciens (strain C58)): trpS, Tryptophan--tRNA ligase (Q8UIE8; by sequence model)
- Aliivibrio fischeri (strain ATCC 700601 / ES114) (Vibrio fischeri): trpS, Tryptophan--tRNA ligase (Q5E2G5; by sequence model)
- Aquifex aeolicus (strain VF5): trpS, Tryptophan--tRNA ligase (O67115; by sequence model)
- Arabidopsis thaliana (Mouse-ear cress): OVA4, Tryptophan--tRNA ligase, chloroplastic/mitochondrial (Q8RXE9; curator inference); At3g04600, Tryptophan--tRNA ligase, cytoplasmic (Q9SR15; curator inference)
- Archaeoglobus fulgidus (strain ATCC 49558 / DSM 4304 / JCM 9628 / NBRC 100126 / VC-16): trpS, Tryptophan--tRNA ligase (O28579; by sequence model)
- Bacillus anthracis: trpS, Tryptophan--tRNA ligase (Q81TS6; by sequence model)
- Bacillus subtilis (strain 168): trpS, Tryptophan--tRNA ligase (P21656; by sequence model)
- Blochmanniella floridana: trpS, Tryptophan--tRNA ligase (Q7VRN5; by sequence model)
- Bordetella bronchiseptica (strain ATCC BAA-588 / NCTC 13252 / RB50) (Alcaligenes bronchisepticus): trpS, Tryptophan--tRNA ligase (Q7WGI7; by sequence model)
- Bordetella parapertussis (strain 12822 / ATCC BAA-587 / NCTC 13253): trpS, Tryptophan--tRNA ligase (Q7W5T6; by sequence model)
- Bordetella pertussis (strain Tohama I / ATCC BAA-589 / NCTC 13251): trpS, Tryptophan--tRNA ligase (Q7VZ05; by sequence model)
- Borreliella burgdorferi (strain ATCC 35210 / DSM 4680 / CIP 102532 / B31) (Borrelia burgdorferi): trpS, Tryptophan--tRNA ligase (O51038; by sequence model)
- Bos taurus (Bovine): WARS1, Tryptophan--tRNA ligase, cytoplasmic (P17248; by similarity); WARS2, Tryptophan--tRNA ligase, mitochondrial (Q3T099; by similarity)
- Bradyrhizobium diazoefficiens (strain JCM 10833 / BCRC 13528 / IAM 13628 / NBRC 14792 / USDA 110): trpS, Tryptophan--tRNA ligase (Q89W91; by sequence model)
- Brucella melitensis biotype 1 (strain ATCC 23456 / CCUG 17765 / NCTC 10094 / 16M): trpS, Tryptophan--tRNA ligase (P67586; by sequence model)
- Brucella suis biovar 1 (strain 1330): trpS, Tryptophan--tRNA ligase (P67587; by sequence model)
- Buchnera aphidicola subsp. Acyrthosiphon pisum (strain APS) (Acyrthosiphon pisum symbiotic bacterium): trpS, Tryptophan--tRNA ligase (P57602; by sequence model)
- Buchnera aphidicola subsp. Baizongia pistaciae (strain Bp): trpS, Tryptophan--tRNA ligase (P59466; by sequence model)
- Buchnera aphidicola subsp. Schizaphis graminum (strain Sg): trpS, Tryptophan--tRNA ligase (Q8K941; by sequence model)
- Caenorhabditis elegans: prx-10, Tryptophan--tRNA ligase, mitochondrial (C0HKD6; by similarity)
- Caldanaerobacter subterraneus subsp. tengcongensis (strain DSM 15242 / JCM 11007 / NBRC 100824 / MB4) (Thermoanaerobacter tengcongensis): trpS, Tryptophan--tRNA ligase (Q8R9X8; by sequence model)
- Campylobacter jejuni (strain RM1221): trpS, Tryptophan--tRNA ligase (Q5HW79; by sequence model)
- Campylobacter jejuni subsp. jejuni serotype O:2 (strain ATCC 700819 / NCTC 11168): trpS, Tryptophan--tRNA ligase (Q9PIB4; by sequence model)
- Caulobacter vibrioides (strain ATCC 19089 / CIP 103742 / CB 15) (Caulobacter crescentus): trpS, Tryptophan--tRNA ligase (Q9AC05; by sequence model)
- Chlamydia caviae (strain ATCC VR-813 / DSM 19441 / 03DC25 / GPIC) (Chlamydophila caviae): trpS, Tryptophan--tRNA ligase (Q821H9; by sequence model)
- Chlamydia muridarum (strain MoPn / Nigg): trpS, Tryptophan--tRNA ligase (Q9PJF5; by sequence model)
- Chlamydia pneumoniae (Chlamydophila pneumoniae): trpS, Tryptophan--tRNA ligase (Q9Z7A4; by sequence model)
- Chlamydia trachomatis serovar D (strain ATCC VR-885 / DSM 19411 / UW-3/Cx): trpS, Tryptophan--tRNA ligase (O84589; by sequence model)
- Clostridium acetobutylicum (strain ATCC 824 / DSM 792 / JCM 1419 / IAM 19013 / LMG 5710 / NBRC 13948 / NRRL B-527 / VKM B-1787 / 2291 / W): trpS, Tryptophan--tRNA ligase (Q97LD6; by sequence model)
- Clostridium longisporum: trpS, Tryptophan--tRNA ligase (Q46127; by sequence model)
- Clostridium perfringens (strain 13 / Type A): trpS, Tryptophan--tRNA ligase (Q8XMQ5; by sequence model)
- Clostridium tetani (strain Massachusetts / E88): trpS, Tryptophan--tRNA ligase (Q891C7; by sequence model)
- Corynebacterium efficiens (strain DSM 44549 / YS-314 / AJ 12310 / JCM 11189 / NBRC 100395): trpS, Tryptophan--tRNA ligase (Q8FRR3; by sequence model)
- Corynebacterium glutamicum (strain ATCC 13032 / DSM 20300 / JCM 1318 / BCRC 11384 / CCUG 27702 / LMG 3730 / NBRC 12168 / NCIMB 10025 / NRRL B-2784 / 534): trpS, Tryptophan--tRNA ligase (Q8NSJ4; by sequence model)
- Danio rerio (Zebrafish) (Brachydanio rerio): wars, Tryptophan--tRNA ligase, cytoplasmic (Q6PBS3; physiological direction left-to-right; by similarity)
- Deinococcus radiodurans (strain ATCC 13939 / DSM 20539 / JCM 16871 / CCUG 27074 / LMG 4051 / NBRC 15346 / NCIMB 9279 / VKM B-1422 / R1): trpS2, Tryptophan--tRNA ligase 2 (Q9RVD6); trpS, Tryptophan--tRNA ligase (Q9RWV7; by sequence model)
- Dictyostelium discoideum (Social amoeba): trpS, Tryptophan--tRNA ligase, cytoplasmic (Q55DZ8); wars2, Tryptophan--tRNA ligase, mitochondrial (Q86A90)
- Encephalitozoon cuniculi (strain GB-M1) (Microsporidian parasite): ECU11_0530, Tryptophan--tRNA ligase (O96771)
- Enterococcus faecalis (strain ATCC 700802 / V583): trpS, Tryptophan--tRNA ligase (Q830U2; by sequence model)
- Escherichia coli O157:H7: trpS, Tryptophan--tRNA ligase (P67589; by sequence model)
- Escherichia coli O6:H1 (strain CFT073 / ATCC 700928 / UPEC): trpS, Tryptophan--tRNA ligase (P67588; by sequence model)
- Fusobacterium nucleatum subsp. nucleatum (strain ATCC 25586 / DSM 15643 / BCRC 10681 / CIP 101130 / JCM 8532 / KCTC 2640 / LMG 13131 / VPI 4355): trpS, Tryptophan--tRNA ligase (Q8RGA3; by sequence model)
- Gloeobacter violaceus (strain ATCC 29082 / PCC 7421): trpS, Tryptophan--tRNA ligase (Q7NCG8; by sequence model)
- Haemophilus ducreyi (strain 35000HP / ATCC 700724): trpS, Tryptophan--tRNA ligase (Q7VPB2; by sequence model)
- Haemophilus influenzae (strain ATCC 51907 / DSM 11121 / KW20 / Rd): trpS, Tryptophan--tRNA ligase (P43835; by sequence model)
- Halalkalibacterium halodurans (strain ATCC BAA-125 / DSM 18197 / FERM 7344 / JCM 9153 / C-125) (Bacillus halodurans): trpS, Tryptophan--tRNA ligase (Q9K8Y2; by sequence model)
- Halobacterium salinarum (strain ATCC 700922 / JCM 11081 / NRC-1) (Halobacterium halobium): trpS2, Tryptophan--tRNA ligase 2 (Q9HN66; by sequence model); trpS1, Tryptophan--tRNA ligase 1 (Q9HN83; by sequence model)
- Helicobacter hepaticus (strain ATCC 51449 / 3B1): trpS, Tryptophan--tRNA ligase (Q7VIP6; by sequence model)
- Helicobacter pylori (strain ATCC 700392 / 26695) (Campylobacter pylori): trpS, Tryptophan--tRNA ligase (P56396; by sequence model)
- Helicobacter pylori (strain J99 / ATCC 700824) (Campylobacter pylori J99): trpS, Tryptophan--tRNA ligase (Q9ZJX4; by sequence model)
- Hyperthermus butylicus (strain DSM 5456 / JCM 9403 / PLM1-5): trpS, Tryptophan--tRNA ligase (A2BLD4; by sequence model)
- Klebsiella aerogenes (Enterobacter aerogenes): trpS, Tryptophan--tRNA ligase (Q9EYY6; by sequence model)
- Lactococcus lactis subsp. lactis (strain IL1403) (Streptococcus lactis): trpS, Tryptophan--tRNA ligase (Q9CJD1; by sequence model)
- Leifsonia xyli subsp. xyli (strain CTCB07): trpS, Tryptophan--tRNA ligase (Q6AGQ7; by sequence model)
- Listeria innocua serovar 6a (strain ATCC BAA-680 / CLIP 11262): trpS, Tryptophan--tRNA ligase (Q929H5; by sequence model)
- Listeria monocytogenes serotype 4b (strain F2365): trpS, Tryptophan--tRNA ligase (Q71XG7; by sequence model)
- Listeria monocytogenes serovar 1/2a (strain ATCC BAA-679 / EGD-e): trpS, Tryptophan--tRNA ligase (Q8Y577; by sequence model)
- Malacoplasma penetrans (strain HF-2) (Mycoplasma penetrans): trpS, Tryptophan--tRNA ligase (Q8EVV1; by sequence model)
- Mesorhizobium japonicum (strain LMG 29417 / CECT 9101 / MAFF 303099) (Mesorhizobium loti (strain MAFF 303099)): trpS, Tryptophan--tRNA ligase (Q98C31; by sequence model)
- Methanocaldococcus jannaschii (strain ATCC 43067 / DSM 2661 / JAL-1 / JCM 10045 / NBRC 100440) (Methanococcus jannaschii): trpS, Tryptophan--tRNA ligase (Q58810; by sequence model)
- Methanopyrus kandleri (strain AV19 / DSM 6324 / JCM 9639 / NBRC 100938): trpS, Tryptophan--tRNA ligase (Q8TYF7; by sequence model)
- Methanosarcina acetivorans (strain ATCC 35395 / DSM 2834 / JCM 12185 / C2A): trpS, Tryptophan--tRNA ligase (Q8TUA1; by sequence model)
- Methanosarcina mazei (strain ATCC BAA-159 / DSM 3647 / Goe1 / Go1 / JCM 11833 / OCM 88) (Methanosarcina frisia): trpS, Tryptophan--tRNA ligase (Q8PWV5)
- Methanothermobacter thermautotrophicus (strain ATCC 29096 / DSM 1053 / JCM 10044 / NBRC 100330 / Delta H) (Methanobacterium thermoautotrophicum): trpS, Tryptophan--tRNA ligase (O26352; by sequence model)
- Mus musculus (Mouse): Wars1, Tryptophan--tRNA ligase, cytoplasmic (P32921; physiological direction left-to-right; by similarity); Wars2, Tryptophan--tRNA ligase, mitochondrial (Q9CYK1; by similarity)
- Mycobacterium bovis (strain ATCC BAA-935 / AF2122/97): trpS, Tryptophan--tRNA ligase (P67591; by sequence model)
- Mycobacterium leprae (strain TN): trpS, Tryptophan--tRNA ligase (Q49901; by sequence model)
- Mycobacterium tuberculosis (strain ATCC 25618 / H37Rv): trpS, Tryptophan--tRNA ligase (P9WFT3; by sequence model)
- Mycobacterium tuberculosis (strain CDC 1551 / Oshkosh): trpS, Tryptophan--tRNA ligase (P9WFT2; by sequence model)
- Mycoplasmoides gallisepticum (strain R(low / passage 15 / clone 2)) (Mycoplasma gallisepticum): trpS, Tryptophan--tRNA ligase (Q7NAT8; by sequence model)
- Mycoplasmoides genitalium (strain ATCC 33530 / DSM 19775 / NCTC 10195 / G37) (Mycoplasma genitalium): trpS, Tryptophan--tRNA ligase (P47372; by sequence model)
- Mycoplasmoides pneumoniae (strain ATCC 29342 / M129 / Subtype 1) (Mycoplasma pneumoniae): trpS, Tryptophan--tRNA ligase (P75510; by sequence model)
- Mycoplasmopsis pulmonis (strain UAB CTIP) (Mycoplasma pulmonis): trpS, Tryptophan--tRNA ligase (Q98PH7; by sequence model)
- Neisseria meningitidis serogroup A / serotype 4A (strain DSM 15465 / Z2491): trpS, Tryptophan--tRNA ligase (Q9JTQ0; by sequence model)
- Neisseria meningitidis serogroup B (strain ATCC BAA-335 / MC58): trpS, Tryptophan--tRNA ligase (Q9JYQ9; by sequence model)
- Nostoc sp. (strain PCC 7120 / SAG 25.82 / UTEX 2576): trpS, Tryptophan--tRNA ligase (Q8YXE4; by sequence model)
- Oceanobacillus iheyensis (strain DSM 14371 / CIP 107618 / JCM 11309 / KCTC 3954 / HTE831): trpS, Tryptophan--tRNA ligase (Q8ERU2; by sequence model)
- Oryctolagus cuniculus (Rabbit): WARS1, Tryptophan--tRNA ligase, cytoplasmic (P23612; physiological direction left-to-right; by similarity)
- Parasynechococcus marenigrum (strain WH8102): trpS, Tryptophan--tRNA ligase (Q7TTU9; by sequence model)
- Pasteurella multocida (strain Pm70): trpS, Tryptophan--tRNA ligase (P57956; by sequence model)
- Photorhabdus laumondii subsp. laumondii (strain DSM 15139 / CIP 105565 / TT01) (Photorhabdus luminescens subsp. laumondii): trpS, Tryptophan--tRNA ligase (Q7NA61; by sequence model)
- Pongo abelii (Sumatran orangutan) (Pongo pygmaeus abelii): WARS1, Tryptophan--tRNA ligase, cytoplasmic (Q5R4J1; physiological direction left-to-right; by similarity)
- Porphyromonas gingivalis (strain ATCC BAA-308 / W83): trpS, Tryptophan--tRNA ligase (Q7MT94; by sequence model)
- Prochlorococcus marinus (strain MIT 9313): trpS, Tryptophan--tRNA ligase (Q7TV34; by sequence model)
- Prochlorococcus marinus (strain SARG / CCMP1375 / SS120): trpS, Tryptophan--tRNA ligase (Q7VBM9; by sequence model)
- Prochlorococcus marinus subsp. pastoris (strain CCMP1986 / NIES-2087 / MED4): trpS, Tryptophan--tRNA ligase (Q7V286; by sequence model)
- Pseudomonas aeruginosa (strain ATCC 15692 / DSM 22644 / CIP 104116 / JCM 14847 / LMG 12228 / 1C / PRS 101 / PAO1): trpS, Tryptophan--tRNA ligase (Q9HVX6; by sequence model)
- Pseudomonas putida (strain ATCC 47054 / DSM 6125 / CFBP 8728 / NCIMB 11950 / KT2440): trpS, Tryptophan--tRNA ligase (Q88NA1; by sequence model)
- Pseudomonas syringae pv. tomato (strain ATCC BAA-871 / DC3000): trpS, Tryptophan--tRNA ligase (Q87WW4; by sequence model)
- Pyrobaculum aerophilum (strain ATCC 51768 / DSM 7523 / JCM 9630 / CIP 104966 / NBRC 100827 / IM2): trpS, Tryptophan--tRNA ligase (Q8ZTU5; by sequence model)
- Pyrobaculum arsenaticum (strain DSM 13514 / JCM 11321 / PZ6): trpS, Tryptophan--tRNA ligase (A4WL99; by sequence model)
- Pyrobaculum calidifontis (strain DSM 21063 / JCM 11548 / VA1): trpS, Tryptophan--tRNA ligase (A3MX72; by sequence model)
- Pyrococcus abyssi (strain GE5 / Orsay): trpS, Tryptophan--tRNA ligase (Q9UY11; by sequence model)
- Pyrococcus furiosus (strain ATCC 43587 / DSM 3638 / JCM 8422 / Vc1): trpS, Tryptophan--tRNA ligase (Q8U453; by sequence model)
- Pyrococcus horikoshii (strain ATCC 700860 / DSM 12428 / JCM 9974 / NBRC 100139 / OT-3): trpS, Tryptophan--tRNA ligase (O59584; by sequence model)
- Ralstonia nicotianae (strain ATCC BAA-1114 / GMI1000) (Ralstonia solanacearum): trpS, Tryptophan--tRNA ligase (Q8Y0A1)
- Rattus norvegicus (Rat): Wars1, Tryptophan--tRNA ligase, cytoplasmic (Q6P7B0; physiological direction left-to-right; by similarity)
- Rhizobium meliloti (strain 1021) (Ensifer meliloti) (Sinorhizobium meliloti): trpS, Tryptophan--tRNA ligase (Q92SI9; by sequence model)
- Rhodopirellula baltica (strain DSM 10527 / NCIMB 13988 / SH1): trpS, Tryptophan--tRNA ligase (Q7UQA4; by sequence model)
- Rickettsia bellii (strain RML369-C): trpS, Tryptophan--tRNA ligase (Q1RIE3; by sequence model)
- Rickettsia conorii (strain ATCC VR-613 / Malish 7): trpS, Tryptophan--tRNA ligase (Q92HR1; by sequence model)
- Rickettsia felis (strain ATCC VR-1525 / URRWXCal2) (Rickettsia azadi): trpS, Tryptophan--tRNA ligase (Q4UL98; by sequence model)
- Rickettsia prowazekii (strain Madrid E): trpS, Tryptophan--tRNA ligase (Q9ZD76; by sequence model)
- Rickettsia typhi (strain ATCC VR-144 / Wilmington): trpS, Tryptophan--tRNA ligase (Q68WR2; by sequence model)
- Saccharolobus solfataricus (strain ATCC 35092 / DSM 1617 / JCM 11322 / P2) (Sulfolobus solfataricus): trpS, Tryptophan--tRNA ligase (Q97ZX0; by sequence model)
- Salmonella typhi: trpS, Tryptophan--tRNA ligase (P0A2P3; by sequence model)
- Salmonella typhimurium (strain LT2 / SGSC1412 / ATCC 700720): trpS, Tryptophan--tRNA ligase (P0A2P2; by sequence model)
- Schizosaccharomyces pombe (strain 972 / ATCC 24843) (Fission yeast): msw1, Tryptophan--tRNA ligase, mitochondrial (O42875; by similarity); wrs1, Tryptophan--tRNA ligase, cytoplasmic (Q09692)
- Shewanella oneidensis (strain ATCC 700550 / JCM 31522 / CIP 106686 / LMG 19005 / NCIMB 14063 / MR-1): trpS, Tryptophan--tRNA ligase (Q8EK12; by sequence model)
- Shigella flexneri: trpS, Tryptophan--tRNA ligase (Q83JA5; by sequence model)
- Staphylococcus aureus (strain COL): trpS, Tryptophan--tRNA ligase (Q5HH88; by sequence model)
- Staphylococcus aureus (strain MRSA252): trpS, Tryptophan--tRNA ligase (Q6GI89; by sequence model)
- Staphylococcus aureus (strain MSSA476): trpS, Tryptophan--tRNA ligase (Q6GAT0; by sequence model)
- Staphylococcus aureus (strain MW2): trpS, Tryptophan--tRNA ligase (P67594; by sequence model)
- Staphylococcus aureus (strain Mu50 / ATCC 700699): trpS, Tryptophan--tRNA ligase (P67592; by sequence model)
- Staphylococcus aureus (strain N315): trpS, Tryptophan--tRNA ligase (P67593; by sequence model)
- Staphylococcus epidermidis (strain ATCC 12228 / FDA PCI 1200): trpS, Tryptophan--tRNA ligase (Q8CT69; by sequence model)
- Staphylococcus epidermidis (strain ATCC 35984 / DSM 28319 / BCRC 17069 / CCUG 31568 / BM 3577 / RP62A): trpS, Tryptophan--tRNA ligase (Q5HQH4; by sequence model)
- Streptococcus agalactiae serotype III (strain NEM316): trpS, Tryptophan--tRNA ligase (Q8E2J5; by sequence model)
- Streptococcus agalactiae serotype V (strain ATCC BAA-611 / 2603 V/R): trpS, Tryptophan--tRNA ligase (Q8DWP7; by sequence model)
- Streptococcus mutans serotype c (strain ATCC 700610 / UA159): trpS, Tryptophan--tRNA ligase (Q8DRR1; by sequence model)
- Streptococcus pneumoniae (strain ATCC BAA-255 / R6): trpS, Tryptophan--tRNA ligase (P67596; by sequence model)
- Streptococcus pneumoniae serotype 4 (strain ATCC BAA-334 / TIGR4): trpS, Tryptophan--tRNA ligase (P67595; by sequence model)
- Streptococcus pyogenes serotype M1: trpS, Tryptophan--tRNA ligase (Q99XH4; by sequence model)
- Streptococcus pyogenes serotype M18 (strain MGAS8232): trpS, Tryptophan--tRNA ligase (P67598; by sequence model)
- Streptococcus pyogenes serotype M3 (strain ATCC BAA-595 / MGAS315): trpS, Tryptophan--tRNA ligase (P0DG60; by sequence model)
- Streptococcus pyogenes serotype M3 (strain SSI-1): trpS, Tryptophan--tRNA ligase (P0DG61; by sequence model)
- Streptococcus pyogenes serotype M6 (strain ATCC BAA-946 / MGAS10394): trpS, Tryptophan--tRNA ligase (Q5X9A2; by sequence model)
- Streptomyces avermitilis (strain ATCC 31267 / DSM 46492 / JCM 5070 / NBRC 14893 / NCIMB 12804 / NRRL 8165 / MA-4680): trpS1, Tryptophan--tRNA ligase 1 (Q82E91; by sequence model); trpS2, Tryptophan--tRNA ligase 2 (Q82HU1; by sequence model)
- Streptomyces coelicolor (strain ATCC BAA-471 / A3(2) / M145): trpS1, Tryptophan--tRNA ligase 1 (Q8CJX0; by sequence model); trpS2, Tryptophan--tRNA ligase 2 (Q9KZA7; by sequence model)
- Sulfolobus acidocaldarius (strain ATCC 33909 / DSM 639 / JCM 8929 / NBRC 15157 / NCIMB 11770): trpS, Tryptophan--tRNA ligase (Q4JBG7; by sequence model)
- Sulfurisphaera tokodaii (strain DSM 16993 / JCM 10545 / NBRC 100140 / 7) (Sulfolobus tokodaii): trpS, Tryptophan--tRNA ligase (Q976M1; by sequence model)
- Synechocystis sp. (strain ATCC 27184 / PCC 6803 / Kazusa): trpS, Tryptophan--tRNA ligase (P73655; by sequence model)
- Thermococcus kodakarensis (strain ATCC BAA-918 / JCM 12380 / KOD1) (Pyrococcus kodakaraensis (strain KOD1)): trpS, Tryptophan--tRNA ligase (Q5JEP3; by sequence model)
- Thermococcus onnurineus (strain NA1): trpS, Tryptophan--tRNA ligase (B6YUH1; by sequence model)
- Thermococcus sibiricus (strain DSM 12597 / MM 739): trpS, Tryptophan--tRNA ligase (C6A032; by sequence model)
- Thermoplasma acidophilum (strain ATCC 25905 / DSM 1728 / JCM 9062 / NBRC 15155 / AMRC-C165): trpS, Tryptophan--tRNA ligase (Q9HIW5; by sequence model)
- Thermoplasma volcanium (strain ATCC 51530 / DSM 4299 / JCM 9571 / NBRC 15438 / GSS1): trpS, Tryptophan--tRNA ligase (Q978Y8; by sequence model)
- Thermosynechococcus vestitus (strain NIES-2133 / IAM M-273 / BP-1): trpS, Tryptophan--tRNA ligase (Q8DHG3; by sequence model)
- Thermotoga maritima (strain ATCC 43589 / DSM 3109 / JCM 10099 / NBRC 100826 / MSB8): trpS, Tryptophan--tRNA ligase (Q9WYW2; by sequence model)
- Treponema pallidum (strain DSM 117211 / Nichols): trpS, Tryptophan--tRNA ligase (O83640; by sequence model)
- Tropheryma whipplei (strain TW08/27) (Whipple's bacillus): trpS, Tryptophan--tRNA ligase (Q83HC3; by sequence model)
- Tropheryma whipplei (strain Twist) (Whipple's bacillus): trpS, Tryptophan--tRNA ligase (Q83FN1; by sequence model)
- Ureaplasma parvum serovar 3 (strain ATCC 700970): trpS, Tryptophan--tRNA ligase (Q9PQW8; by sequence model)
- Vibrio cholerae serotype O1 (strain ATCC 39315 / El Tor Inaba N16961): trpS, Tryptophan--tRNA ligase (Q9KNV7; by sequence model)
- Vibrio parahaemolyticus serotype O3:K6 (strain RIMD 2210633): trpS, Tryptophan--tRNA ligase (Q87L13; by sequence model)
- Vibrio vulnificus (strain CMCP6): trpS, Tryptophan--tRNA ligase (Q8DCT6; by sequence model)
- Vibrio vulnificus (strain YJ016): trpS, Tryptophan--tRNA ligase (Q7MH15; by sequence model)
- Wigglesworthia glossinidia brevipalpis: trpS, Tryptophan--tRNA ligase (Q8D1X5; by sequence model)
- Wolinella succinogenes (strain ATCC 29543 / DSM 1740 / CCUG 13145 / JCM 31913 / LMG 7466 / NCTC 11488 / FDC 602W) (Vibrio succinogenes): trpS, Tryptophan--tRNA ligase (Q7MAE0; by sequence model)
- Xanthomonas campestris pv. campestris (strain ATCC 33913 / DSM 3586 / NCPPB 528 / LMG 568 / P 25): trpS, Tryptophan--tRNA ligase (Q8P3Z4; by sequence model)
- Xanthomonas citri pv. citri (strain 306): trpS, Tryptophan--tRNA ligase (Q8PFH5; by sequence model)
- Xylella fastidiosa (strain 9a5c): trpS, Tryptophan--tRNA ligase (Q9PG74; by sequence model)
- Xylella fastidiosa (strain Temecula1 / ATCC 700964): trpS, Tryptophan--tRNA ligase (Q87B10; by sequence model)
- Yersinia pestis: trpS, Tryptophan--tRNA ligase (Q8ZJF2; by sequence model)

Literature: PMID:13845797, PMID:28369220, PMID:5805407, PMID:13373404, PMID:10966471
